Organism: Homo sapiens

Causal relations, from stimulus to outcome:
KITLG (Kit ligand) [extracellular] up-regulates the activity of KIT [receptor] by binding.
  Evidence (PMID 17259966; Homo sapiens): The most relevant and still unique mast-cell growth factor is SCF, which is the ligand of KIT, a receptor with tyrosine-kinase activity that is expressed on the surface of all human and murine mast cells

KITLG [extracellular] up-regulates KIT [receptor] by binding.
  Evidence (PMID 1698556; Homo sapiens): We have also provided biological and physical evidence that scf is a ligand for the c-kit receptor.

UV stress (stimulus) [extracellular] up-regulates CDKN2A (indirect).
  Evidence (PMID 11830546; Homo sapiens): The expression of the melanoma susceptibility gene product p16 is increased after UVR both in epidermally derived cell lines and in human skin. The increased expression of p16 after exposure to suberythemal doses of UVR is potentiated by α-MSH, a ligand for MC1R, and this effect is mimicked by cAMP, the intracellular mediator of α-MSH signaling via the MC1 receptor.

PTEN (Phosphatidylinositol 3,4,5-trisphosphate 3-phosphatase and dual-specificity protein phosphatase PTEN) up-regulates the activity of PTEN by dephosphorylation at Ser380 (EPDHYRYsDTTDSDP), Thr383 (HYRYSDTtDSDPENE), Thr382 (DHYRYSDtTDSDPEN).
  Evidence (PMID 22413754; Homo sapiens): Overall, our results suggest that PTEN autodephosphorylation may be a critical event in this process; thus a major protein substrate for PTEN may be PTEN itself. Various studies have demonstrated that PTEN is itself a phosphoprotein, and that the major sites of phosphorylation are found in an acidic stretch (DHYRYSDTTDSDPENE) near the C-terminus [1]. This prompted us to consider whether PTEN may autodephosphorylate these sites

PTEN down-regulates the quantity of PIP3 (small molecule) [receptor] by chemical modification.
  Evidence (PMID 11875759; Homo sapiens): PTEN dephosphorylates PI3P, lowering its cellular levels and resulting in the down-regulation of AKT.

PTEN down-regulates the activity of CREB1 [nuclear factor] by dephosphorylation at Ser119 (EILSRRPsYRKILND).
  Evidence (PMID 21385900; Mus musculus, MEF cell): Our study demonstrates that PTEN can dephosphorylate CREB at Ser133 and that PTEN protein phosphatase activity is required for CREB dephosphoryation. Moreover, we use both in vitro and in vivo experiments to show PTEN can dephosphorylate CREB in a phosphatase-dependent manner, suggesting that CREB is a substrate of PTEN nuclear phosphatase. Loss of Pten results in an elevated RNA level of multiple CREB transcriptional targets and increased cell proliferation, which can be reversed by a nonphosphorylatable CREB mutant or knockdown of CREB. These data reveal a mechanism for PTEN modulation of CREB-mediated gene transcription and cell growth.

PIP3 (small molecule) [receptor] up-regulates the activity of PDPK1 by chemical activation.
  Evidence (PMID 9094314; in vitro): We tested the kinase in the presence of several inositol phospholipids and found that only low micromolar concentrations of the D enantiomers of either phosphatidylinositol 3,4,5-triphosphate (PtdIns(3,4,5)P3) or PtdIns(3,4)P2 were effective in potently activating the kinase, which has been named PtdIns(3,4,5)P3-dependent protein kinase-1 (PDK1)
  Evidence (PMID 19951971; Homo sapiens): PIP3 recruits PDK1 and AKT to the plasma membrane, where PDK1 phosphorylates AKT on Thr308 in the activation loop of the kinase domain.

PIP3 (small molecule) [receptor] up-regulates the activity of PDPK1 by relocalization.
  Evidence (PMID 9637919; Chlorocebus aethiops): In response to PDGF, binding of ptdlns (3,4,5)p3 and/or ptdlns(3,4)p2 to the PH domain of PDK-1 causes its translocation to the plasma membrane where it co-localises with PKB, significantly contributing to the scale of PKB activation.
  Evidence (PMID 21798082; Homo sapiens): Pip3 acts in turn as a docking site for two kinases, phosphoinositide-dependent kinase 1 (PDK1) and AKT, and the subsequent phosphorylation of AKT at serine 308 by PDK1, leading to AKT activation.

KIT (Mast/stem cell growth factor receptor Kit) [receptor] up-regulates the activity of KIT [receptor] by phosphorylation at Tyr568 (EEINGNNyVYIDPTQ), Tyr570 (INGNNYVyIDPTQLP), Tyr823 (DIKNDSNyVVKGNAR).
  Evidence (PMID 12824176; Homo sapiens, leukemia cell): Upon binding its ligand, stem cell factor (scf), c-kit forms an active dimer that autophosphorylates itself and activates a signaling cascade that induces cell growth./ Tyr-568 and tyr-570 are significantly phosphorylated
  Evidence (PMID 12824176; Homo sapiens): Upon binding its ligand, stem cell factor (scf), c-kit forms an active dimer that autophosphorylates itself and activates a signaling cascade that induces cell growth. / tyr-823 is the last tyrosine residue to be autophosphorylated

KIT [receptor] up-regulates KIT [receptor] by phosphorylation at Tyr703 (DHAEAALyKNLLHSK), Tyr936 (SESTNHIySNLANCS).
  Evidence (PMID 10377264; Homo sapiens): Identification of tyr-703 and tyr-936 as autophosphorylation sites in c-kit/scfr

KIT [receptor] up-regulates the activity of GRB2 by binding; regulator modified by phosphorylation:Tyr703.
  Evidence (PMID 10377264; Homo sapiens): We furthermore demonstrate that the adapter protein Grb2 is a specific binding partner for both phosphorylated Tyr-703 and phosphorylated Tyr-936, whereas the adapter protein Grb7 binds selectively to phosphorylated Tyr-936.

CDKN2A (Cyclin-dependent kinase inhibitor 2A) down-regulates the activity of CyclinD/CDK4 (complex) by binding.
  Evidence (PMID 8891723; Homo sapiens): The first group, including p16ink4a, p15ink4b,p18ink4cand p19ink4d, is specific for the g1 cdks,cdk4and cdk6, inhibiting the kinase activity of cyclin d/cdk4-cdk6 complexes on prb.
  Evidence (PMID 11154267; Homo sapiens): Overexpression of p16INK4a in cells with functional pRb results in inhibition of both Cdk4- and Cdk6-associated kinase activity and pRb phosphorylation, with subsequent cell cycle arrest (46, 50). In addition, inhibition of D cyclin-Cdk4 complex formation by p16INK4a prevents sequestration of p21Cip1 and p27Kip1 by these complexes in early G1, leading to suppression of cyclin E-Cdk2 activity

CREB1 (Cyclic AMP-responsive element-binding protein 1) [nuclear factor] increases the expression of BCL2 by transcriptional regulation (indirect).
  Evidence (PMID 8816467; Homo sapiens, B-lymphocyte, RAMOS cell): Induction of bcl-2 expression by phosphorylated CREB proteins during B-cell activation and rescue from apoptosis
  Evidence (PMID 10753867; Rattus norvegicus, PC-12 cell): Creb activity by akt signaling leads to increased bcl-2 promoter activity and cell survival.

CREB1 [nuclear factor] increases the expression of BCL2L1 by transcriptional regulation (indirect).
  Evidence (PMID 16205321; Homo sapiens): The results showed that the nuclear pkcalpha was significantly decreased in the liver during sepsis, which was accompanied by decreases in phospho-creb content, dna-binding activity of creb, and bcl-xl expression.

CREB1 [nuclear factor] up-regulates Survival (phenotype) (indirect).
  Evidence (PMID 20660310; Homo sapiens): beta-catenin/CBP-driven transcription is critical for maintenance of an undifferentiated/proliferative state

CREB1 [nuclear factor] increases the expression of MITF [nuclear factor] by transcriptional regulation.
  Evidence (PMID 10841026): Therefore, the molecular steps linking cAMPto melanogenesis up-regulation appear currently better elucidated. cAMP activates PKA, and PKA phosphorylates and activates CREB which, when activated, binds to the CRE domain present in the microphthalmia promoter,thereby up-regulating its transcription.

PDPK1 (3-phosphoinositide-dependent protein kinase 1) up-regulates the activity of AKT (protein family) by phosphorylation at Thr308 (KDGATMKtFCGTPEY).
  Evidence (PMID 10226025; Rattus norvegicus, brain): Protein kinase B (PKB) is activated by phosphorylation of Thr308 and of Ser473. Thr308 is phosphorylated by the 3-phosphoinositide-dependent protein kinase-1 (PDK1) but the identity of the kinase that phosphorylates Ser473 (provisionally termed PDK2) is unknown.
  Evidence (PMID 12808134; Mus musculus): Akt1 and akt2 are phosphorylated and activated by the protein kinase pdk1 at thr-308 or thr-309, respectively, in the activation t-loop, and further activation occurs through phosphorylation at ser-473 or ser-474, respectively. In this paper, we demonstrate that this is indeed the case, and report the purification and initial characterization of a 3 phosphoinositide-dependent protein kinase, pdk1, which activates pkb by phosphorylating it at thr308. Akt is directly phosphorylated and activated by pdk1. Akt/pkb activation requires the phosphorylation of thr308 in the activation loop by the phosphoinositide-dependent kinase 1 (pdk1).
  Evidence (PMID 9512493; Homo sapiens, muscle, skeletal muscle, myotube): The activation of PKBbeta and PKBamma by PDK11 was accompanied by the phosphorylation of the residues equivalent to Thr308 in PKBalpha, namely Thr309 (PKBbeta) and Thr305 (PKBgamma)
  Evidence (PMID 15743829; Homo sapiens): 3-phosphoinositide-dependent kinase 1 (PDK1) phosphorylates the activation loop of a number of protein serine/threonine kinases of the AGC kinase superfamily, including protein kinase B (PKB; also called Akt),
  Evidence (PMID 15718470; Homo sapiens): Akt/PKB activation requires the phosphorylation of Thr308 in the activation loop by the phosphoinositide-dependent kinase 1 (PDK1) and Ser473 within the carboxyl-terminal hydrophobic motif by an unknown kinase.

PDPK1 up-regulates MEK1/2 (protein family) by phosphorylation.
  Evidence (PMID 15175348; Homo sapiens): The identified pdk1 phosphorylation sites in mek1 and mek2 are ser222 and ser226, respectively, and are known to be essential for full activation.

PDPK1 up-regulates the activity of MEK1/2 (protein family) by phosphorylation.
  Evidence (PMID 15175348; Homo sapiens, HEK-293 cell): In vitro kinase assay revealed that the direct targets of pdk1 in the mapk pathway were the upstream mapk kinases mek1 and mek2. The identified pdk1 phosphorylation sites in mek1 and mek2 are ser222 and ser226, respectively, and are known to be essential for full activation

BCL2 (Apoptosis regulator Bcl-2) down-regulates Apoptosis (phenotype) (indirect).
  Evidence (PMID 1286168; Homo sapiens): Bcl-2 functions to inhibit apoptosis in a variety of in vitro and in vivo experiments, suggesting interference with a central mechanism of apoptosis

BCL2 down-regulates the activity of BAX by binding.
  Evidence (PMID 8183370; Homo sapiens, B-lymphocyte, lymphoma cell): Bcl-2 has the unique oncogenic role of extending cell survival by inhibiting a variety of apoptotic deaths. Bcl-2 exerts its action through heterodimerization with bax.

BCL2 down-regulates BAK1 by binding.
  Evidence (PMID 17289999; Homo sapiens): Bax is held in check by mcl1, bcl-2, and either bcl2l1 or bcl2l2, or by all four. They bind a primed conformer of bak or bax bax/bak are kept in check by the pro-survival bcl-2 family members and also proposes that for apoptotic death to occur, all pro-survival bcl-2-like proteins present within a given cell need to be neutralised by bh3-only proteins, thereby derepressing bax/bak

GRB2 (Growth factor receptor-bound protein 2) up-regulates the activity of SOS1 by relocalization.
  Evidence (PMID 10570290; Homo sapiens, U-937 cell; GRB2 associated guanine nucleotide exchange factor Sos activates Ras through the exchange of GDP for GTP): Grb2 binds and activates sos, which then activates ras, and this activates p110 independently of p85.
  Evidence (PMID 23452850; Mus musculus, embryonic cell line; GRB2 associated guanine nucleotide exchange factor Sos activates Ras through the exchange of GDP for GTP): Interaction domains of sos1/grb2 are finely tuned for cooperative control of embryonic stem cell fate.
  Evidence (PMID 8479541; Homo sapiens; GRB2 associated guanine nucleotide exchange factor Sos activates Ras through the exchange of GDP for GTP): Furthermore, our results indicate that the interaction domains of sos1 and grb2 have evolved so as to bind ligands not with maximal strength but with specificities and affinities that maintain cooperativity. Grb2 binds and activates sos, which then activates ras, and this activates p110 independently of p85.

BCL2L1 (Bcl-2-like protein 1) up-regulates the activity of BAD by binding.
  Evidence (PMID 10949026; in vitro): Bad dimerizes with bcl-xl at the mitochondrial membrane where it exert its killing effects. Phosphorylation of bad promotes its binding to 14-3-3 protein, which may sequester bad from bcl-xl, thus promoting cell cells survival.

CyclinD/CDK4 (complex: CDK4, CCND1) down-regulates the activity of RB1 by phosphorylation at Thr826 (LPTPTKMtPRSRILV), Thr356 (DSFETQRtPRKSNLD), Ser788 (PIPHIPRsPYKFPSS), Thr5 (tPRKTAAT), Ser780 (STRPPTLsPIPHIPR), Ser795 (SPYKFPSsPLRIPGG).
  Evidence (PMID 9139732; Homo sapiens): We demonstrate that phosphorylation by either cdk2-cyclin a, which phosphorylates t821, or cdk4-cyclin d1, which phosphorylates threonine 826, can disable prb for subsequent binding of an lxcxe protein.
  Evidence (PMID 9139732; in vitro): In summary, we have shown evidence that CDK4-cyclin D1 phosphorylates Thr5, Ser249, Thr252, Thr356, Thr373, Ser788, Ser795, Ser807, Ser811, and Thr826 of pRB.
  Evidence (PMID 23336272; Homo sapiens, breast cancer cell): Cyclin d1 is known to activate cdk4, which then phosphorylates the rb protein, leading to cell cycle progression.

MITF (Microphthalmia-associated transcription factor) [nuclear factor] increases the expression of BCL2 by transcriptional regulation.
  Evidence (PMID 12086670): MITF directly occupies the BCL2 promoter in vivo and this suggest that BCL2 may be a direct transcriptional target of MITF

RB1 (Retinoblastoma-associated protein) down-regulates the activity of E2F1 [nuclear factor] by binding.
  Evidence (PMID 8255752; Homo sapiens): E2f binds rb. E2f activation domain is the target for rb-induced repression. Rb can silence the 57 residue e2f activation domain. Rb can mask e2f residues involved in the activation process, possibly by mimicking a component of the transcriptional machinery

RB1 down-regulates G1/S_transition (phenotype) (indirect).
  Evidence (PMID 21524151; Homo sapiens): In its hypophosphorylated state, pRb binds transcription factors of the E2F family which are required for cell cycle progression. As the level of CyclinD/Cdk4/6 complexes increases, pRb becomes phosphorylated and progression through G1 occurs. At a critical level of phosphorylation, E2F is released from pRb. This activates the transcription of CyclinE which complexes with Cdk2 to fully release pRb repression by further phosphorylation, establishing a positive feedback loop. E2F further promotes the transcription of S-phase genes. Thus, CyclinD/Cdk4/6 and CyclinE/Cdk2 together regulate S-phase entry via phosphorylating pRb, which controls pRb binding to E2F

BAX (Apoptosis regulator BAX) up-regulates Apoptosis (phenotype) (indirect).
  Evidence (PMID 23567751; Homo sapiens): The mitochondrial pathway of apoptosis proceeds when the outer mitochondrial membrane (OMM) is compromised by the pro-apoptotic BCL-2 family members, BAK and BAX. Once activated, BAK and BAX form proteolipid pores in the OMM leading to mitochondrial outer membrane permeabilization (MOMP), and the release of inner membrane space proteins, such as cytochrome c, which promotes caspase activation.

SOS1 (Son of sevenless homolog 1) up-regulates the activity of NRAS as a guanine nucleotide exchange factor.
  Evidence (PMID 21779497; Homo sapiens): Grb2 binds and activates sos, which then activates ras, and this activates p110 independently of p85.
  Evidence (PMID 11560935; Homo sapiens, neuron): Sos and Ras-GRF are two families of guanine nucleotide exchange factors that activate Ras proteins in cells. Sos proteins are ubiquitously expressed and are activated in response to cell-surface tyrosine kinase stimulation Sos1 and Ras-GRF1 activate the Ras proteins Ha-Ras, N-Ras, and Ki-Ras

BAK1 (Bcl-2 homologous antagonist/killer) up-regulates Apoptosis (phenotype) (indirect).
  Evidence (PMID 23567751; Homo sapiens): The mitochondrial pathway of apoptosis proceeds when the outer mitochondrial membrane (OMM) is compromised by the pro-apoptotic BCL-2 family members, BAK and BAX. Once activated, BAK and BAX form proteolipid pores in the OMM leading to mitochondrial outer membrane permeabilization (MOMP), and the release of inner membrane space proteins, such as cytochrome c, which promotes caspase activation.

BAD (Bcl2-associated agonist of cell death) down-regulates the activity of BCL2L1 by binding.
  Evidence (PMID 7834748): Bad binds more strongly to Bcl-x, than Bcl-2 in mammalian cells, and it reversed the death repressor activity of Bcl-x,, but not that of Bcl-2. When Bad dimerized with Bcl-x,, Bax was displaced and apoptosis was restored.
  Evidence (PMID 15694340; Homo sapiens, HEK-293 cell): Bad, however, bound tightly to bcl-2, bcl2l1, and bcl2l2

BAD down-regulates the activity of BCL2 by relocalization.
  Evidence (PMID 15694340; Homo sapiens, HEK-293 cell): Apoptosis is initiated when Bcl-2 and its prosurvival relatives are engaged by proapoptotic BH3-only proteins via interaction of its BH3 domain with a groove on the Bcl-2-like proteins. These interactions have been considered promiscuous, but our analysis of the affinity of eight BH3 peptides for five Bcl-2-like proteins has revealed that the interactions vary over 10,000-fold in affinity, and accordingly, only certain protein pairs associate inside cells. Bim and Puma potently engaged all the prosurvival proteins comparably. Bad, however, bound tightly to Bcl-2, Bcl-xL, and Bcl-w but only weakly to A1 and not to Mcl-1.

BAD down-regulates Survival (phenotype) (indirect).
  Evidence (PMID 15526160; Homo sapiens, mast cell): C-Kit promotes survival via PI3-kinase-dependent activation of Akt and phosphorylation of Bad, a pro-apoptotic molecule, at S136 in vivo.

BAD down-regulates Proliferation (phenotype) (indirect).
  Evidence (PMID 23725574; Homo sapiens, NCI-H292 cell, NCI-H1299 cell, A-549 cell, NCI-H460 cell, SK-MES-1 cell): Our data suggested that increased expression of BAD enhance apoptosis and has negative influence on cell proliferation and tumor growth in NSCLC. Bad is a new potential target for tumor interventions.

BAD up-regulates the activity of TP53 [nuclear factor] by binding.
  Evidence (PMID 17000778; Homo sapiens, NCI-H1299 cell): We also demonstrate that bad physically interacts with cytoplasmic p53. bad is able to direct p53 to the mitochondria and forms a p53/bad complex at the mitochondria. the mitochondrial p53/bad complex promotes apoptosis

AKT (protein family: AKT1, AKT2, AKT3) up-regulates the activity of CREB1 [nuclear factor] by phosphorylation at Ser119 (EILSRRPsYRKILND).
  Evidence (PMID 9829964; Homo sapiens, HEK-293 cell): When overexpressed in serum-stimulated cells, Akt/PKB potently induced Ser-133 phosphorylation of CREB and promoted recruitment of CBP. Correspondingly, Akt/PKB stimulated target gene expression via CREB in a phospho(Ser-133)-dependent manner.
  Evidence (PMID 9829964; Homo sapiens): The nuclear factor CREB stimulates the expression of cellular genes following its protein kinase A-mediated phosphorylation at Ser-133. Ser-133 phosphorylation, in turn, activates target gene expression by promoting recruitment of the co-activator CBP.  When overexpressed in serum-stimulated cells, Akt/PKB potently induced Ser-133 phosphorylation of CREB and promoted recruitment of CBP.

AKT (protein family) down-regulates the activity of BAD by phosphorylation at Ser118 (GRELRRMsDEFVDSF), Ser75 (EIRSRHSsYPAGTED), Ser99 (PFRGRSRsAPPNLWA).
  Evidence (PMID 9346240; Homo sapiens, neuron): Experiments in this study reveal that akt phosphorylates bad both in vitro and in vivo and that akt-mediated phosphorylation of bad effectively blocks bad induced cell death.[...] In addition, these findings implicate a particular phosphorylation site on bad, serine 136, in the suppression of bad-mediated death by akt.[...]The Phosphorylation of bad may lead to the prevention of cell death via a mechanism that involves the selective association of the phosphorylated forms of bad with 14-3-3 protein isoforms. Akt phosphorylates bad in vitro and in vivo we show that growth factor activation of the pi3'k/akt signaling pathway culminates in the phosphorylation of the bcl-2 family member bad, thereby suppressing apoptosis and promoting cell survival. Akt phosphorylates bad in vitro and in vivo erbb-mediated phosphorylation of bad by akt promotes survival by blocking the interaction of this pro-apoptotic molecule with bcl-2 and bcl-x proteins
  Evidence (PMID 9381178; Homo sapiens, HEK-293 cell): Active Akt induced a significant increase in BAD phosphorylation. mutant BAD with alanine substitutions at Ser112 and Ser136 was not phosphorylated by active Akt . phosphorylation of BAD by Akt will preclude its binding to membrane-anchored Bcl-xL, leading to increased cell survival.

AKT (protein family) up-regulates the activity of MDM2 by phosphorylation at Ser166 (SSRRRAIsETEENSD), Ser186 (RQRKRHKsDSISLSF), Ser188 (RKRHKSDsISLSFDE).
  Evidence (PMID 15169778; Homo sapiens): Stabilization of mdm2 via decreased ubiquitination is mediated by protein kinase b/akt-dependent phosphorylation.
  Evidence (PMID 11504915; Homo sapiens): Mitogen-induced activation of phosphatidylinositol 3-kinase (pi3-kinase) and its downstream target, the akt/pkb serine-threonine kinase, results in phosphorylation of mdm2 on serine 166 and serine 186. Phosphorylation on these sites is necessary for translocation of mdm2 from the cytoplasm into the nucleus.Both akt expression and serum treatment induced phosphorylation of mdm2 at ser186.
  Evidence (PMID 15169778; Homo sapiens): Stabilization of mdm2 via decreased ubiquitination is mediated by protein kinase b/akt-dependent phosphorylationhere we show that pkb inhibits mdm2 self-ubiquitination via phosphorylation of mdm2 on ser(166) and ser(188)

AKT (protein family) down-regulates BRAF by phosphorylation at Ser428 (GPQRERKsSSSSEDR), Thr440 (EDRNRMKtLGRRDSS).
  Evidence (PMID 10869359; Homo sapiens): We show that phosphorylation of b-raf by akt occurs at multiple residues within its amino terminal regulatory domain, at both the conserved and unique phosphorylation sites. Akt phosphorylated b-raf on s364 and s428 to inactivate its kinase activity b-raf contains three akt consensus sites, table i. One site, ser364 is conserved with c-raf;however, two sites, ser428 and thr439, are unique to b-raf

MEK1/2 (protein family: MAP2K2, MAP2K1) up-regulates ERK1/2 (protein family) by phosphorylation.
  Evidence (PMID 11971971; Homo sapiens): Mapk1 is phosphorylated by map2k1/mek1 and map2k2/mek2 on thr-185 and tyr-187 in response to external stimuli like insulin or ngf. Both phosphorylations are required for activity.

NRAS (GTPase NRas) up-regulates the activity of BRAF by binding.
  Evidence (PMID 21779497; Homo sapiens): The raf family of proteins (raf-1, a-raf, and b-raf) is serine/threonine kinases that bind to the effector region of ras-gtp, thus inducing translocation of the protein to the plasma membrane. Once there, raf proteins are activated and phosphorylated by different protein kinases.

NRAS up-regulates the activity of PIK3CA by binding.
  Evidence (PMID 21779497; Homo sapiens): Grb2 binds and activates sos, which then activates ras, and this activates p110 independently of p85./it was also described that ras interacts with pi3k in a direct manner./lysine residue 227 is essential for the interaction of ras with pi3k

BRAF (Serine/threonine-protein kinase B-raf) up-regulates the activity of MEK1/2 (protein family) by phosphorylation.
  Evidence (PMID 21900390; Homo sapiens): BRAFV600E has been shown to initiate thyroid follicular cell transformation. The BRAFV600E mutation disrupts the hydrophobic interaction, enabling the BRAF kinase to fold into a catalytically active formation, resulting in an almost 500-fold increase in kinase activity. Mutant BRAF can dimerize and activate MEK without Ras activation.
  Evidence (PMID 8131746; Mus musculus): Activation of mek family kinases requires phosphorylation of two conserved ser/thr residueserine residues 218 and 222 of human mek1 are the primary sites for phosphorylation by c-raf.
  Evidence (PMID 8413257; in vitro): Raf-1 phosphorylation of MEK activated it, as judged by its ability to stimulate the phosphorylation of myelin basic protein by glutathione S-transferase-ERK1.

BRAF up-regulates MEK1/2 (protein family) by phosphorylation.
  Evidence (PMID 8668348; Homo sapiens): We show that, consequently, b-raf interacts with mek-1 and mek-2 with a better affinity than does c-raf-1, thus strengthening the notion that b-raf is a stronger mek activator than c-raf-l.

MDM2 (E3 ubiquitin-protein ligase Mdm2) destabilizes TP53 [nuclear factor] by ubiquitination.
  Evidence (PMID 23150757; Homo sapiens): Dual Roles of MDM2 in the Regulation of p53: Ubiquitination Dependent and Ubiquitination Independent Mechanisms of MDM2 Repression of p53 Activity
  Evidence (PMID 10935507; Homo sapiens): Many posttranslational modifications of p53, such as phosphorylation, dephosphorylation, acetylation and ribosylation, have been shown to occur following cellular stress. Some of these modifications may activate the p53 protein, interfere with MDM2 binding and/or dictate cellular localization of p53.
  Evidence (PMID 22337874; Homo sapiens): The E3 ubiquitin ligase, MDM2, uses a dual-site mechanism to ubiquitinate and degrade the tumor suppressor protein p53, involving interactions with the N-terminal hydrophobic pocket and the acidic domain of MDM2.

ERK1/2 (protein family: MAPK3, MAPK1) stabilizes BCL2 by phosphorylation at Thr74 (ARTSPLQtPAAPGAA), Ser70 (RDPVARTsPLQTPAA), Thr56 (FSSQPGHtPHPAASR), Ser87 (AAAGPALsPVPPVVH).
  Evidence (PMID 10669763; Homo sapiens, HeLa cell): The results of this study reveal the following novel findings: destruction of the three putative MAP kinase sites at positions 56, 74, and 87 results in ubiquitination and subsequent degradation of the protein. Progressive inactivation of these MAP kinase sites revealed that Bcl-2 stability is mainly regulated by phosphorylation at Thr74 and Ser87, with Ser87 phosphorylation playing a predominant role. TNF-α or the MAP kinase-specific inhibitor PD98059 diminishes Ser87 phosphorylation of Bcl-2 in vivo, while activated ERK2 induces phosphorylation of Bcl-2 in vivo and in vitro.
  Evidence (PMID 10677502; Chlorocebus aethiops, COS cell): Erk1 and erk2 directly phosphorylate bcl2 exclusively at ser-70.
  Evidence (PMID 10669763; Homo sapiens): The results of this study reveal the following novel findings: destruction of the three putative MAP kinase sites at positions 56, 74, and 87 results in ubiquitination and subsequent degradation of the protein. Progressive inactivation of these MAP kinase sites revealed that Bcl-2 stability is mainly regulated by phosphorylation at Thr74 and Ser87.

ERK1/2 (protein family) up-regulates Survival (phenotype) (indirect).
  Evidence (PMID 15526160; Homo sapiens, mast cell): Numerous studies have implicated the critical importance of the Ras/Erk pathway in cell division and survival
  Evidence (PMID 11602185; Homo sapiens, monocyte, skeletal muscle): The GM-CSF promoted cell survival and proliferation correlated with MEK-1 dependent ERK1/2, Elk-1 and CREB phosphorylation and Egr-1, c-Fos expression as well as with increased STAT-5, AP-1, c-Myb and NF-kappaB DNA-binding.

ERK1/2 (protein family) down-regulates MITF [nuclear factor] by phosphorylation at Ser180 (PGSSAPNsPMAMLTL).
  Evidence (PMID 10673502; Homo sapiens; The effect has been demonstrated using O75030-9): The current study reveals that c-kit signaling triggers two phosphorylation events on mi, which up-regulate transactivation potential yet simultaneously target mi for ubiquitin-dependent proteolysis. The specific activation/degradation signals derive from mapk/erk targeting of serine 73the results suggested that s1p reduced melanin synthesis via s1p(3) receptor-mediated erk and rsk-1 activation, and subsequent mitf dual phosphorylation and degradation.

ERK1/2 (protein family) down-regulates the activity of SOS1 by phosphorylation at Ser1167 (ESAPAESsPSKIMSK), Ser1132 (TLPHGPRsASVSSIS), Ser1197 (KAYSPRYsISDRTSI).
  Evidence (PMID 8816480; Chlorocebus aethiops, COS cell): In this report, we describe the identification of five map kinase sites (s-1137, s-1167, s-1178, s-1193, and s-1197) on hsos1Replacing the MAP kinase phosphorylation sites with alanine residues results in an increase in the binding affinity of Grb2 to hSos1
  Evidence (PMID 20724475; Homo sapiens, lung, breast): ERK activation was sufficient for the SOS1 phosphorylation and resulting inhibition of EGF-induced Ras activation. This result also showed that SOS1 could be phosphorylated by ERK in the absence of association with EGFR at the plasma membrane, which is a phosphotyrosine-dependent process.

ERK1/2 (protein family) down-regulates SOS1 by phosphorylation at Ser1193 (QPTSKAYsPRYSISD), Ser1178 (IMSKHLDsPPAIPPR).
  Evidence (PMID 20724475; Homo sapiens): ERK activation was sufficient for the SOS1 phosphorylation and resulting inhibition of EGF-induced Ras activation. This result also showed that SOS1 could be phosphorylated by ERK in the absence of association with EGFR at the plasma membrane, which is a phosphotyrosine-dependent process.

ERK1/2 (protein family) down-regulates the activity of MEK1/2 (protein family) by phosphorylation.
  Evidence (PMID 10567369; Homo sapiens, HEK-293 cell): An ERK2-binding site at the N terminus of MEK1 was reported to mediate their stable association. We examined the importance of this binding site in the feedback phosphorylation of mek1 on thr(292) and thr(386) by erk2
  Evidence (PMID 14993270; Chlorocebus aethiops, COS cell): We propose that activation of erk during adhesion creates a feedback system in which erk phosphorylates mek1 on t292, and this in turn blocks additional s298 phosphorylation in response to integrin signaling.

ERK1/2 (protein family) down-regulates the activity of BAD by phosphorylation.
  Evidence (PMID 8929531; in vitro): The rapid phosphorylation of bad following il-3 connects a proximal survival signal with the bcl-2 family, modulating this checkpoint for apoptosis.phosphorylatedBAD is bound to 14-3-3 within the cytosol, while only nonphosphorylated BAD is heterodimerized with membrane-bound BCL-XL.

ERK1/2 (protein family) down-regulates BRAF by phosphorylation at Thr401 (STTGLSAtPPASLPG).
  Evidence (PMID 21135229; Homo sapiens): We show that b-raf is a calcineurin substrate;among calcineurin target residues on b-raf is t401, a site of negative feedback phosphorylation by erk1/2. Blocking calcineurin activity in _ cells prevents dephosphorylation of b-raf t401 and decreases b-raf and erk1/2 activities.

ERK1/2 (protein family) up-regulates Proliferation (phenotype) (indirect).
  Evidence (PMID 19819937; Homo sapiens): In addition to the JAK2–STAT5 pathway, the Ras GTPase–extracellular signal-regulated kinase (Ras–ERK) pathway has also been implicated in signaling of IL-5 and is important for IL-5-dependent cell survival, proliferation and differentiation of eosinophils.
  Evidence (PMID 20219869; Mus musculus): Furthermore, stimulation of myoblasts with CCL2, CCL3, or CCL4 was sufficient to induce phosphorylation and activation of ERK1/2. This outcome may be functionally important because ERK1/2 activation is a component of the pathway through which many mitogenic growth factors can stimulate cell proliferation.
  Evidence (PMID 24743741; Homo sapiens): Activation of PDGFRα stimulates proliferation of PDGFRα(+) cells through PI3K-Akt and MEK2-MAPK signaling pathways, and aberrant accumulation of PDGFRα(+) cells was conspicuous in muscles of patients with both genetic and non-genetic muscle diseases.
  Evidence (PMID 20219869; Homo sapiens, skeletal muscle): ERK1/2 activation is a component of the pathway through which many mitogenic growth factors can stimulate cell proliferation
  Evidence (PMID 11602185; Homo sapiens, monocyte, skeletal muscle): The GM-CSF promoted cell survival and proliferation correlated with MEK-1 dependent ERK1/2, Elk-1 and CREB phosphorylation and Egr-1, c-Fos expression as well as with increased STAT-5, AP-1, c-Myb and NF-kappaB DNA-binding.

ERK1/2 (protein family) up-regulates the activity of E2F1 [nuclear factor] by phosphorylation.
  Evidence (PMID 23616010; Homo sapiens): Erk also undergoes rapid translocation into the nucleus, where it phosphorylates and activates a variety of transcription factor targets, including sp1, e2f, elk-1, and ap1.

ERK1/2 (protein family) up-regulates RPS6KA5 by phosphorylation at Ser360 (TEMDPTYsPAALPQS), Thr581 (PDNQPLKtPCFTLHY).
  Evidence (PMID 18267068; Homo sapiens): Together, our in vivo and in vitro studies indicate that the pkc/c-raf/mek/erk pathway plays a major role in the s6k1 activation in hypertrophic cardiac growth.

ERK1/2 (protein family) up-regulates the activity of RPS6KA5 by phosphorylation at Ser376 (EKLFQGYsFVAPSIL).
  Evidence (PMID 15568999; Homo sapiens): In the present study, we show that, in addition to being phosphorylated on Thr-581 and Ser-360 by ERK1/2 or p38, MSK1 can autophosphorylate on at least six sites: Ser-212, Ser-376, Ser-381, Ser-750, Ser-752 and Ser-758. Of these sites, the N-terminal T-loop residue Ser-212 and the 'hydrophobic motif' Ser-376 are phosphorylated by the C-terminal kinase domain of MSK1, and their phosphorylation is essential for the catalytic activity of the N-terminal kinase domain of MSK1

TP53 (Cellular tumor antigen p53) [nuclear factor] down-regulates the activity of BCL2 by binding.
  Evidence (PMID 19007744; Homo sapiens; Cytosolic p53): Mechanistic insights into the mitochondrial function of wtp53 came when it was realized that mitochondrially translocated p53 interacts directly with members of the Bcl-2 family, which are central in governing the induction of mitochondrial outer membrane permeabilization. In response to stress, wtp53 interacts with and neutralizes the anti-apoptotic members Bcl-xL and Bcl-2. This interaction stimulates MOMP and subsequent apoptosis

TP53 [nuclear factor] up-regulates Apoptosis (phenotype) (indirect).
  Evidence (PMID 24212651; Homo sapiens): P53 is a nuclear transcription factor with a pro-apoptotic function

TP53 [nuclear factor] increases the expression of MDM2 by transcriptional regulation (indirect).
  Evidence (PMID 7958853; Mus musculus): The p53 tumor suppressor protein trans-activates mdm2 itself, which is therefore considered a component of a p53 negative feedback loop.

TP53 [nuclear factor] down-regulates Proliferation (phenotype) (indirect).
  Evidence (PMID 7667317; Homo sapiens, fibroblast): P53 controls both the G2/M and the G1 cell cycle checkpoints and mediates reversible growth arrest in human fibroblasts

E2F1 (Transcription factor E2F1) [nuclear factor] up-regulates G1/S_transition (phenotype) (indirect).
  Evidence (PMID 21524151; Homo sapiens): In its hypophosphorylated state, pRb binds transcription factors of the E2F family which are required for cell cycle progression. As the level of CyclinD/Cdk4/6 complexes increases, pRb becomes phosphorylated and progression through G1 occurs. At a critical level of phosphorylation, E2F is released from pRb. This activates the transcription of CyclinE which complexes with Cdk2 to fully release pRb repression by further phosphorylation, establishing a positive feedback loop. E2F further promotes the transcription of S-phase genes. Thus, CyclinD/Cdk4/6 and CyclinE/Cdk2 together regulate S-phase entry via phosphorylating pRb, which controls pRb binding to E2F

RPS6KA5 (Ribosomal protein S6 kinase alpha-5) up-regulates CREB1 [nuclear factor] by phosphorylation at Ser119 (EILSRRPsYRKILND).
  Evidence (PMID 9687510; Homo sapiens, HeLa cell): Msk1 is localized in the nucleus of unstimulated or stimulated cells, and phosphorylates creb at ser133_ .MSK1 Is activated in vitro by mapk2/erk2 or sapk2/p38. Endogenous msk1 is activated in 293 cells by either growth factor/phorbol ester stimulation, or by exposure to uv radiation, and oxidative and chemical stres msk was the kinase responsible for phosphorylation of the transcription factor creb in response to tcr stimulation. Pka, ca2+-calmodulin-dependent kinase iv (camkiv), msk, p70s6k and rsk phosphorylate creb.

RPS6KA5 up-regulates the activity of RPS6KA5 by phosphorylation at Ser376 (EKLFQGYsFVAPSIL), Ser381 (GYSFVAPsILFKRNA), Ser212 (DETERAYsFCGTIEY).
  Evidence (PMID 15568999; Homo sapiens): Msk1 can autophosphorylate on at least six sites: ser-212, ser-376, ser-381, ser-750, ser-752 and ser-758. Of these sites, the n-terminal t-loop residue ser-212 and the 'hydrophobic motif' ser-376 are phosphorylated by the c-terminal kinase domain of msk1, and their phosphorylation is essential for the catalytic activity of the n-terminal kinase domain of msk1 and therefore for the phosphorylation of msk1 substrates in vitro.

RPS6KA5 acts, with unknown effect, on RPS6KA5 by phosphorylation at Ser758 (TSTETRSsSSESSHS), Ser752 (KMKKTSTsTETRSSS), Ser750 (RRKMKKTsTSTETRS).
  Evidence (PMID 15568999; Homo sapiens): Msk1 can autophosphorylate on at least six sites: ser-212, ser-376, ser-381, ser-750, ser-752 and ser-758. ser-750, ser-752 and ser-758 are phosphorylated by the n-terminal kinase domain;however, their function is not known.

PIK3CA (Phosphatidylinositol 4,5-bisphosphate 3-kinase catalytic subunit alpha isoform) up-regulates the quantity of PIP3 (small molecule) [receptor] by chemical modification.
  Evidence (PMID 24647478; Homo sapiens; AKT is a serine-threonine protein kinase that plays important roles in cell growth, proliferation and apoptosis. It is activated after binding to phosphatidylinositol phosphates (PIPs) with phosphate s at positions 3, 4 and 3,4,5 on the inositol ring): Stimulation of tyrosine kinase receptors initiates a signaling cascade that activates pi3k. Activated pi3k uses pip2 to generate pip3, which recruit akt to the plasma membrane through its pleckstrin homology (ph) domain, permitting its activation by pdks.
  Evidence (PMID 24367090; Homo sapiens; AKT is a serine-threonine protein kinase that plays important roles in cell growth, proliferation and apoptosis. It is activated after binding to phosphatidylinositol phosphates (PIPs) with phosphate s at positions 3, 4 and 3,4,5 on the inositol ring): Insulin activation of phosphoinositide 3-kinase (pi3k) signaling regulates glucose homeostasis through the production of phosphatidylinositol 3,4,5-trisphosphate (pip3). The dual-specificity phosphatase and tensin homolog deleted on chromosome 10 (pten) blocks pi3k signaling by dephosphorylating pip3, and is inhibited through its interaction with phosphatidylinositol 3,4,5-trisphosphate-dependent rac exchanger 2

PIK3CA up-regulates the activity of AKT (protein family) by phosphorylation.
  Evidence (PMID 12167717; Homo sapiens): PKB induction requires phosphorylation of two critical residues, threonine 308 in the activation loop and serine 473 near the carboxyl terminus. Membrane localization of PKB was found to be a primary determinant of serine 473 phosphorylation. PI3K activity was equally important for promoting phosphorylation of serine 473,

PIK3CA up-regulates the activity of AKT (protein family) (indirect).
  Evidence (PMID 19573809; Homo sapiens, breast cancer cell): However, here we show through phosphoprotein profiling and functional genomic studies that many PIK3CA mutant cancer cell lines and human breast tumors exhibit only minimal AKT activation and a diminished reliance on AKT for anchorage-independent growth

Genes: AKT1, AKT2, AKT3, BAD, BAK1, BAX, BCL2, BCL2L1, BRAF, CCND1, CDK4, CDKN2A, CREB1, E2F1, GRB2, KIT, KITLG, MAP2K1, MAP2K2, MAPK1, MAPK3, MDM2, MITF, NRAS, PDPK1, PIK3CA, PTEN, RB1, RPS6KA5, SOS1, TP53

Pathway: Malignant Melanoma
SIGNOR pathway: SIGNOR-MM

Melanoma is a skin cancer. It might exist as distinct subtypes associated with the activation of the MAPK and the PI3K pathways even if there is an association between distinct melanoma subtypes and molecular somatic events. Mucosal, acral, and to a lesser extent, lentigo malignant melanomas, can have increased copies of CDK4, and CCND1 (cyclinD), as well as mutations in KIT receptor. NRAS is mutated in about 18% of melanomas, and seems to be more frequently activated in nodular melanomas and melanomas due to chronic sun damage. BRAF has a recurrent V600E mutation (Gain of function) in about 50–70% of melanomas, however, this mutational event is frequently reported in benign pigmented naevi, and is not fully sufficient to induce a malignant transformation. MEK1 and MEK2 are downstream from RAS and RAF, on the same MAPK pathway. Activating mutations of MEK1 and MEK2 are found in 8% of melanomas. The PI3K pathway is activated through a PTEN loss-of-function mutation (most often deletion) in 20–40% of melanomas. Activating mutations or amplifications of PI3K or of AKT1 can also be found in some melanomas.